Orcinol
KEGG compound C00727
Also called: 5-Methyl-1,3-benzenediol; 5-Methylresorcinol; 3,5-Toluenediol; 3,5-Dihydroxytoluene

Properties:
- Formula: C7H8O2
- Exact mass: 124.0524
- Mol weight: 124.14

Reactions:
- Orcinol + Oxygen + NADH + H+ <=> 2,3,5-Trihydroxytoluene + NAD+ + H2O (R02830, EC 1.14.13.6)
- Orsellinate <=> Orcinol + CO2 (R02831, EC 4.1.1.58)

Cross-references:
- CAS: 504-15-4
- PubChem: 3992
- ChEBI: 16536
- KNApSAcK: C00002661
- J-GLOBAL: J6.215D
